SUMO pathway in pancreatic cancer: insights and inhibition
The SUMO pathway in pancreatic cancer: insights and inhibition. Christian Schneeweis, et al. Br J Cancer. 2021 Feb 2;124(3):531-538. PMC7851129, Fig. 1

Small ubiquitin-like modifier (SUMO) proteins 1–3 undergo a maturation step, followed by an ATP-dependent SUMO transfer to the SUMO1-activating enzyme subunit 1 (SAE1)–SAE2 heterodimer and subsequent transfer to UBC9. UBC9 with contribution of E3 ligases transfers SUMOs to protein targets. The canonical functions of the pathway are depicted.
